MNXR202333: reaction in the MetaNetX namespace

Reaction: NADH + H(+) + 10-oxo-(11E)-octadecenoate = 10-hydroxy-(11E)-octadecenoate + NAD(+)
Mass and charge balanced.
Compounds:
- NADH (MNXM10; chebi:57945), C21H27N7O14P2, charge -2, SMILES NC(=O)C1=CN([C@@H]2O[C@H](COP(=O)([O-])OP(=O)([O-])OC[C@H]3O[C@@H](N4C=NC5=C4N=CN=C5N)[C@H](O)[C@@H]3O)[C@@H](O)[C@H]2O)C=CC1
- H(+) (MNXM1; mnx:PROTON), H, charge 1, SMILES [H+]
- 10-oxo-(11E)-octadecenoate (MNXM815379; chebi:194436), C18H31O3, charge -1, SMILES CCCCCC/C=C/C(=O)CCCCCCCCC(=O)[O-]
- 10-hydroxy-(11E)-octadecenoate (MNXM815361; chebi:194439), C18H33O3, charge -1, SMILES CCCCCC/C=C/C(O)CCCCCCCCC(=O)[O-]
- NAD(+) (MNXM8; chebi:57540), C21H26N7O14P2, charge -1, SMILES NC(=O)C1=CC=C[N+]([C@@H]2O[C@H](COP(=O)([O-])OP(=O)([O-])OC[C@H]3O[C@@H](N4C=NC5=C4N=CN=C5N)[C@H](O)[C@@H]3O)[C@@H](O)[C@H]2O)=C1

The same reaction in each source database:
- Rhea 75743: 10-oxo-(11E)-octadecenoate + NADH + H(+) = 10-hydroxy-(11E)-octadecenoate + NAD(+)
